ST20-MTHFS (Homo sapiens): relations recorded in Comparative Toxicogenomics Database

ST20-MTHFS is affected by all-trans-retinoic acid [PMID 33167477]; ivermectin [PMID 32959892]; ozone [PMID 35430440]; trichostatin A [PMID 28542535].